Octadecatetraenoic acid (n-C18:4) (cpd29719) in ModelSEED biochemistry

Formed in:
- H2O + 0.02 acyl-glycerolphosphoglycerol (S. typhimurium) <=> H+ + 0.69 Palmitate + 0.02 ocdca + Glycerophosphoglycerol + 0.13 Myristic acid + 0.04 hexadecenoate + 0.03 octadecenoate + 0.03 octadecynoate + 0.06 Octadecatetraenoic acid (n-C18:4) (rxn30489)
- H2O + 0.02 acyl-glycerophosphoethanolamine (S. typhimurium) <=> H+ + 0.69 Palmitate + Glycerophosphoethanolamine + 0.02 ocdca + 0.13 Myristic acid + 0.04 hexadecenoate + 0.03 octadecenoate + 0.03 octadecynoate + 0.06 Octadecatetraenoic acid (n-C18:4) (rxn30490)
- H2O + 0.02 Phosphatidylglycerol (S. typhimurium) <=> H+ + 0.69 Palmitate + 0.02 ocdca + 0.13 Myristic acid + 0.04 hexadecenoate + 0.03 octadecenoate + 0.03 octadecynoate + 0.02 acyl-glycerolphosphoglycerol (S. typhimurium) + 0.06 Octadecatetraenoic acid (n-C18:4) (rxn30517)
- H2O + 0.02 Phosphatidylethanolamine (S. typhimurium) <=> H+ + 0.69 Palmitate + 0.02 ocdca + 0.13 Myristic acid + 0.04 hexadecenoate + 0.03 octadecenoate + 0.03 octadecynoate + 0.02 acyl-glycerophosphoethanolamine (S. typhimurium) + 0.06 Octadecatetraenoic acid (n-C18:4) (rxn30518)